Curated chemical-gene interactions, Comparative Toxicogenomics Database
Organism: Homo sapiens

The compound results in increased expression of mRNA:
- ABCA12, ABTB2, ACKR3, ACTA2, ACVR2A, ACYP2, ADGRE5, ADGRF4, AFF4, AHNAK, AIM2, AKAP10, AKAP9, ALPK2, ANAPC5, ANKHD1, ANKRA2, ANKRD10, ANKRD12, ANKRD28, ANKRD33B, ANTXR2, ANXA1, ANXA2, ANXA2P2, APOBEC3C, APOBEC3G, APOD, AQP9, ARHGAP15, ARHGAP26, ARHGEF6, ARHGEF7, ARID2, ARK2N, ARL5B, ARRDC3, ASXL1, ATF3, ATP2B4, ATXN1, ATXN3, B3GNT5, B4GALT1, BAMBI, BASP1, BBS9, BCAT1, BCL2A1, BCL2L11, BIRC3, BLOC1S2, BMP2, BORCS7, BRMS1L, BTBD10, BTG1, BTG2, BTG4, LYLDT1, C3orf62, C6orf58, CALD1, CAPG, CARD16, CASP1, CC2D2A, CCDC68, CCDC82, CCDC88C, CCDC90B, CCL1, CCL18, CCL2, CCL20, CCL4, CCL5, CCNB1, CCNG2, CD200, CD274, CD40, CD44, CD48, CD55, CD69, CD80, CD83, CD86, CDC42EP4, CDH1, CDKN1A, CEACAM1, CEP135, CEP85L, CFAP126, CFAP58, CFAP96, CFLAR, CHM, CIMAP1C, CITED2, CLASP2, CLIC2, CPEB2, CREBRF, CSF2RB, CSNK1A1, CSNK1G1, CSTA, CTH, CTNNB1, CUL4A, CXCL10, CXCL11, CXCL8, CXCL9, CYP4F2, CYP4F3, DAAM1, DCAF4L1, DCUN1D1, DDIT3, DDX50, DDX60, DENND5A, DHRS2, DMD, DMRT1, DNAJC12, DNAJC7, DOCK4, DORIP1, DRAM1, DUSP10, DUSP2, DUSP4, DUSP5, DUSP6, EFHC1, EGR1, EGR2, EGR3, EHD4, EHF, EIF1, EIF3B, EIF3M, ELF3, ENOX1 (PMID 23649840)
- ENPP2, ENTPD2, EPG5, EPPK1, EPSTI1, ERAP2, ERV3-2, ESYT2, F5, FAM107B, FAM13A, FAM13B, FAM13C, FAM174A, FAS, FBN2, FBXW7, FCRL4, FDXR, FEZ1, FN1, FNBP1, FNBP4, FOS, FOXP1, FSCN1, FUCA1, G3BP1, GABRP, GADD45A, GARIN1B, GBP1, GBP2, GBP4, GCNA, GDF15, GEM, GFM1, GIGYF2, GLIPR1, GLS, GMFB, GNA15, GNG2, GON4L, GPATCH2, GPATCH2L, GPBP1L1, GPNMB, GPR132, GPR137B, GPR171, GPR84, GSPT1, H1-2, H2AC11, H2AC6, H2AC8, H2BC10, H2BC12, H2BC12L, H2BC21, H2BC3, H2BC4, H2BC5, H2BC6, H2BC7, H2BC8, H3C6, HBP1, HECTD4, HEPH, HHAT, HINT3, HLF, HOXA1, ICAM1, ICAM4, ID2, IDS, IER3, IFFO2, IFI16, IFI27, IFI44, IFI44L, IFIT1, IFIT2, IFIT3, IFNG, IFT20, IFT22, IFT43, IL10RA, IL15, IL1R1, IL36G, IL6, IL7, IL7R, INHBE, INPP1, INPP4B, IRAK2, IREB2, IRF1, IRF9, ISG15, ISLR, ITGAM, ITGB8, ITPR1, IVL, JMJD1C, JUN, KCNJ2, KCNMB1, KCNN2, KDM2B, KIF3A, KIF9, KLF6, KLHL24, KLHL28, KRT7, KYNU, LAIR2, LCE1B, LCOR, LDLRAD4, LIF, LIMA1, LINC01588, LMNA, LPXN, LRCH3, LRP10, LTA, LY96, MACO1, MAFF, MAK, MAL2, MAP1LC3B, MAP3K8, MAP4K4, MAP7D2, MARCHF7, MARCKS, MBD5 (PMID 23649840)
- MCCC2, MCL1, MDM2, MDN1, MED13L, MED17, METTL3, MGARP, MICAL3, MKNK2, MOSPD1, MR1, MREG, MS4A7, MT1F, MT1H, MT1HL1, MT1X, MT2A, MUC19, MVP, MXD1, MXI1, MYADM, N4BP2L2, NABP1, NAMPT, NCEH1, NCF2, NCOA7, MT-ND6, NECTIN4, NEURL3, NFAT5, NFKBIA, NFYA, NINJ1, NPIPB3, NPL, NR4A2, NR5A2, NRP1, NT5E, NUMB, NUP153, OGA, OTP, PBXIP1, PCBP2, PCNX2, PDE4B, PDS5B, PGAP1, PHF11, PHLDA1, PHLDA3, PIK3C2A, PILRA, PIM2, PKIG, PLA1A, PLAAT2, PLAAT4, PLCXD2, PLEKHG1, PLPP3, PMAIP1, POLH, POLQ, PPM1D, PPP1R15A, PPP2R2A, PREX1, PRKAB1, PRMT2, PSD3, PSME4, PTAFR, PTGER4, PTP4A1, PTPN3, PTPRR, PTX3, PXT1, PYHIN1, RAB11FIP1, RAB11FIP3, RAB12, RAB21, RAB29, RAB8B, RALA, RALGDS, RASEF, RASSF4, RBBP4, RBM18, RCC1L, REL, REPS1, RFK, RFTN1, RGL1, RGS1, RGS16, RGS20, RGS3, RNF19B, RNF34, RPS27L, RRAD, RRAGC, RRM2B, RSL1D1, S100A2, S100A4, SAMD9L, SAMSN1, SAT1, SBF2, SCAF11, SCD5, SDCBP, SERINC1, SERINC5, SERPINB10, SERPINB2, SERPINB8, SERPINI1, SERTAD1, SESN1, SESN2, SETD5, SGK1, SIDT2, SKIL, SLAMF1, SLAMF7, SLC2A3, SLC2A5, SLC30A1, SLC44A5, SLC7A11, SLC9A9, SMAD1, SMAD4, SMARCA1, SMARCC2, SNHG7, SNRNP200 (PMID 23649840)
- SNRPA1, SOCS2, SOCS3, SORBS1, SP100, SP140L, SPIC, SPRED1, SRGN, STAT3, STING1, STK4, STX12, STX6, SULF2, SUN2, SUZ12, SYTL3, TAF15, TANK, TAP1, TASOR2, TBC1D4, TBX22, TDO2, TDRD9, TENM2, TENT2, TFPI, TIAM1, TIGAR, TIMP1, TLR4, TMEM163, CDC50A, TMEM43, TMEM87A, TMF1, TNF, TNFAIP3, TNFAIP6, TNFRSF10B, TNFRSF10D, TNFRSF9, TNFSF10, TNFSF13B, TNFSF4, TOGARAM1, TP53I3, TP53INP1, TP53TG1, TPCN2, TPRG1L, TRA2A, TRAF1, TRAPPC10, TRIM22, TRIM29, TRIO, TSC22D3, TSGA10, TTC9C, TUBA1A, TXNIP, U2SURP, UBALD2, UBR2, UBR4, USP34, VCAM1, VPS13D, WDR44, WNK1, YPEL5, YTHDF3, ZBTB1, ZBTB10, ZC3H12A, ZEB2, ZFYVE16, ZMAT3, ZMYND8, ZNF207, ZNF451, ZNF638, ZNFX1, ZSCAN20, ZSWIM7 (PMID 23649840)

The compound results in decreased expression of mRNA:
- ABHD11, ADCY3, ADRB1, AGO2, AHSA2P, ALMS1, ANKDD1A, ANKRD37, ANP32E, AP1S2, APEX2, ARAP2, ARGLU1, ARHGAP18, ARL5A, ARL6IP1, ARMC8, ASPM, ATAD2, ATP8A1, AURKB, B3GLCT, BARD1, BCLAF1, BLM, BNIP3, BNIP3L, BRCA2, BRIP1, BUB3, PRMT2IP, C1GALT1, CABLES2, CALML4, CAMK2D, CARHSP1, CASP2, CBX3, CBX5, CCHCR1, CCNE1, CCNE2, CD58, CDC45, CDC6, CDCA2, CDCA3, CDCA7, CDK1, CDK2, CDKN2C, CDT1, CENPC, CENPF, CENPI, CENPU, CENPV, CENPX, CHML, CHRNA5, CIRBP, CLEC2D, CLSPN, CNKSR2, CNOT6L, CNTLN, COMTD1, CPSF6, CREBZF, CRTAP, CTNNAL1, CYBC1, CYP4V2, DDX17, DGCR8, DHFR, DHRS11, DIDO1, DNA2, DNASE1L3, DNMBP, DOCK8, DONSON, DTL, DYRK2, E2F8, EIF1AD, EIF3A, EIF4A2, EOMES, EPB41L5, EPHA3, ERICH3, ESCO2, ESD, EXO1, EXOG, FAM111A, FAM111B, FAM76B, FANCG, FBXL4, FBXO5, FH, FLT1, FOXK2, FRY, GCLM, GEMIN4, GJC1, GNL3L, GOLGA2P5, GPATCH11, GPD2, GPR180, GRAP2, GTPBP3, H3C7, H4C3, HASPIN, HAUS2, HBD, HDAC9, HELLS, HIC1, HINT1, HLA-DRB4, HMGA2, HNRNPD, HNRNPDL, HNRNPU, HOOK1, HPDL, HS2ST1, HSPA14, HYLS1, IFT25, IGHG1, IGHM, IL17RB, IMPA2, INTS11, IPO5, ITGA4, ITPRIPL1, JCHAIN, JPT1, KCMF1, KCTD15, KLHL14 (PMID 23649840)
- KLHL23, LACTB2, LARP1B, LBH, LDLRAP1, LIN7A, LRRFIP1, MACIR, MAN2A1, MAP3K7, MARS2, MATR3, MBD4, MCM4, MFSD6, MIOS, MND1, MRPL30, MSH6, MTFR2, MTHFD2L, MYNN, MZB1, NAA50, NAB1, NACA, NAPSB, NASP, NCAPH, NCBP1, NEIL3, NHLRC2, NREP, NRN1, NSMCE4A, NUP155, NUSAP1, NXT1, ORAI1, ORC1, P2RX5, P4HA1, PABPN1, PAIP1, PANK2, PAQR4, PARP2, PATL1, PAWR, PCGF2, PCGF5, PCM1, PDCD5, PDK1, PFAS, PFKFB4, PGM1, PHF10, PHF6, PHTF2, PIK3R2, PLCXD1, PLEKHA2, PM20D2, POFUT4, POLA1, POLA2, POLE, PPP1R3E, PPP4R3B, PRIM1, PRKDC, PTGR3, PVRIG, RAB20, RBBP8, RBL1, RBM12, RBM25, REV1, RIF1, RNF144A, RPAIN, RPL13, RPL17, RPL31, RPL37A, RRM2, RRP7A, RSKR, S100PBP, SAMD1, SCLY, SEC62, SESTD1, SETBP1, SETD1B, SETD6, SHISA8, SIX1, SKP2, SLC15A4, SLC16A14, SLC25A37, SLC29A1, SLC35G1, SLC4A7, SLCO4C1, SLFN13, SMC3, SMC6, SMCHD1, SNHG12, SNRPN, SNX4, SNX5, SP1, SPIN4, SREBF1, SRM, SRSF11, STAMBPL1, STRIP2, STS, SUB1, SYNCRIP, SYNE2, TAF5L, TBC1D27P, TBC1D8B, TCAF1, TCF19, TCIRG1, TEAD4, TENT5C, TERT, TFAP2A, THEM6, TICRR, TIRAP, TLCD1, TM9SF3, TMEM106C, TMEM170B, TMEM177, TMPO, TNFRSF13B, TNFRSF17, TOP2A, TOPBP1 (PMID 23649840)
- TRIR, TSC22D1, TSEN15, TSHZ1, TUBA1C, TUBA3C, TUBA3D, TUBA4A, TUBB, TUBB3, TUBB4B, TUBG1, TUBGCP5, U2SURP, UBE2C, UBE2J1, UNC13C, USP1, VEGFA, VPS13A, VPS72, WDHD1, WDR33, WDR72, WDR76, WDR90, WEE1, WSB1, YTHDC2, ZBTB14, ZBTB24, ZBTB44, ZFAS1, ZMYM5, ZNF207, ZNF395, ZNF443, ZNF652, ZNF672 (PMID 23649840)
- CDKN1A (PMID 24211769)

The compound results in increased activity of protein mutant form:
- ABCB1 (PMID 12711602)

The compound results in increased activity of protein:
- CASP3 (PMID 12530016)

Interactions in context:
- the compound inhibits the reaction [Verapamil analog results in increased activity of ABCB1 protein mutant form] (PMID 12711602)
- cyclopiazonic acid inhibits the reaction [the compound results in increased activity of CASP3 protein] (PMID 12530016)
- diacetylmonoxime inhibits the reaction [the compound results in increased activity of CASP3 protein] (PMID 12530016)
- geldanamycin inhibits the reaction [the compound results in increased activity of CASP3 protein] (PMID 12530016)
- Lansoprazole inhibits the reaction [the compound results in increased activity of CASP3 protein] (PMID 12530016)
- monorden inhibits the reaction [the compound results in increased activity of CASP3 protein] (PMID 12530016)

Effects on cell and tissue processes:
- the compound affects negative regulation of cell population proliferation, in Spleen, Leukocytes, Cell Line (PMID 23649840)
- the compound results in increased negative regulation of mitotic cell cycle, in Lung, Epithelial Cells, Cell Line (PMID 29703973)
- the compound affects positive regulation of cell death, in Spleen, Leukocytes, Cell Line (PMID 23649840)
- the compound affects regulation of mitotic spindle assembly, in Lung, Cell Line, Tumor (PMID 29074359)

Compound: Demecolcine (MeSH D003703)
